EC 3.1.3.36, phosphoinositide 5-phosphatase (SABIO-RK enzyme)
Other names: phosphatidyl-myo-inositol-4,5-bisphosphate 4-phosphohydrolase; type II inositol polyphosphate 5-phosphatase; triphosphoinositide phosphatase; IP3 phosphatase; PtdIns(4,5)P2 phosphatase; triphosphoinositide phosphomonoesterase; diphosphoinositide phosphatase; inositol 1,4,5-triphosphate 5-phosphomonoesterase; inositol triphosphate 5-phosphomonoesterase; phosphatidylinositol-bisphosphatase; phosphatidyl-myo-inositol-4,5-bisphosphate phosphatase; phosphatidylinositol 4,5-bisphosphate phosphatase; polyphosphoinositol lipid 5-phosphatase; phosphatidyl-inositol-bisphosphate phosphatase
Class: Hydrolases > Acting on ester bonds > Phosphoric monoester hydrolases

Reactions measured:
- H2O + 4-Nitrophenyl phosphate <-> Phosphate + p-Nitrophenol
- H2O + D-myo-Inositol 1,4,5-trisphosphate <-> Phosphate + 1D-myo-Inositol 1,4-bisphosphate
- H2O + 1D-myo-Inositol 1,3,4,5-tetrakisphosphate <-> Phosphate + 1D-myo-Inositol 1,3,4-trisphosphate
- H2O + 1-Phosphatidyl-D-myo-inositol 4,5-bisphosphate <-> Phosphate + 1-Phosphatidyl-1D-myo-inositol 4-phosphate
- H2O + 3-O-Methylfluorescein phosphate <-> Phosphate + 3-O-Methylfluorescein
- H2O + 1,2-Dibutanoyl-sn-glycero-3-phospho-(1'-inositol 3',4',5'-trisphosphate) <-> Phosphate + 1,2-Dibutanoyl-sn-glycero-3-phospho-(1'-inositol 3',4'-bisphosphate)
- H2O + 1,2-Dibutanoyl-sn-glycero-3-phospho-(1'-inositol 3',5'-bisphosphate) <-> Phosphate + 1,2-Dibutanoyl-sn-glycero-3-phospho-(1'-inositol 3'-phosphate)
- H2O + 1,2-Dibutanoyl-sn-glycero-3-phospho-(1'-inositol 4',5'-bisphosphate) <-> Phosphate + 1,2-Dibutanoyl-sn-glycero-3-phospho-(1'-inositol 4'-phosphate)
- H2O + Inositol 1,2,3,4,5-pentakisphosphate <-> Phosphate + Inositol 1,2,3,4-tetrakisphosphate
- H2O + D-myo-Inositol 1,2,4,5,6-pentakisphosphate <-> Phosphate + Inositol 1,2,4,6-tetrakisphosphate
- H2O + Inositol 1,2,4,5-tetrakisphosphate <-> Phosphate + Inositol 1,2,4-trisphosphate
- H2O + 1D-myo-Inositol 1,4,5,6-tetrakisphosphate <-> Phosphate + Inositol 1,4,6-trisphosphate
- H2O + Inositol 2,4,5,6-tetrakisphosphate <-> Phosphate + Inositol 2,4,6-trisphosphate
- H2O + Inositol 2,4,5-trisphosphate <-> Phosphate + Inositol 2,4-bisphosphate
- H2O + Inositol 4,5,6-trisphosphate <-> Phosphate + Inositol 4,6-bisphosphate
- H2O + Inositol 4,5-bisphosphate <-> Phosphate + myo-Inositol 4-phosphate